methotrexate
Type: synthetic organic, approved drug

Targets:
- dihydrofolate reductase [DHFR] (inhibitor, inhibition, selective; pKi 8.9; human; PMID 7877140)
- high mobility group box 1 [HMGB1] (inhibitor, inhibition; pKd 7.6; human; PMID 29268019)
- Reduced folate transporter 1 [SLC19A1] (inhibitor, inhibition; pKi 5.3; human; PMID 15615544)